Pathway: phosphatidylethanolamine biosynthesis
Organism: Polaromonas naphthalenivorans (strain CJ2)

Class: Phospholipid metabolism

Sub-pathway: phosphatidylethanolamine from CDP-diacylglycerol
Step 2 of 2: Phosphatidylserine decarboxylase proenzyme, gene psd (Pnap_4088), UniProt A1VUQ1, EC 4.1.1.65
  a 1,2-diacyl-sn-glycero-3-phospho-L-serine + H(+) = a 1,2-diacyl-sn-glycero-3-phosphoethanolamine + CO2 [RHEA:20828]
  Cofactors: pyruvate
  Location: Cell membrane; Peripheral membrane protein
  Function: Catalyzes the formation of phosphatidylethanolamine (PtdEtn) from phosphatidylserine (PtdSer).
  Evidence for the pathway: by sequence model
